Pregnenolone signalling
Organism: Mus musculus
Source: CellChatDB v2

Ligand -> receptor pairs (+ joins subunits):
1. Pregnenolone (made or released through Cyp11a1+Fdx2+Fdx1) -> Nr1i2 (non-protein signaling)

Ligand-side genes: Cyp11a1 (Cholesterol side-chain cleavage enzyme, mitochondrial); Fdx1 (Adrenodoxin, mitochondrial); Fdx2 (Ferredoxin-2, mitochondrial)
Receptor genes: Nr1i2 (Nuclear receptor subfamily 1 group I member 2)